cadmium transport I

Organisms with evidence: Arabidopsis thaliana
Source: PlantCyc 17.0

Identifier: PWY-6213
Pathway class: Transport
References: PMID 15013746

Summary:
Note: The existence of this pathway has been computationally predicted in more than one plant species. The set of predicted target species can be identified by clicking on the computer icon in the upper right corner of the pathway page and reading the CURATOR11 references. Preliminary reviews by PMN curators, based on various criteria, indicate that the pathway might be relevant in the predicted target species. Nevertheless, experimental evidence to support the existence of this pathway in these species was not found through a literature scan. Summary from MetaCyc: Heavy metal transporters are involved acquisition and compartmentation, metal absorption and detoxication. In food crops and economically important plants the excess accumulation of heavy metals is a severe problem and affects yields. On the other hand plants are used to remove excess metal contamination from soils in a process called bioremediation [PMID 15013746]. This pathway describes the transporter involved in the transport of Cd2+.

Reaction steps:
1. Cd2+ [in] + ATP [in] + H2O [in] => Cd2+ [out] + ADP [in] + phosphate [in] + H+ [in] (EC 7.2.2.21; 3.6.3.3-RXN)
   enzyme: cadmium/zinc-transporting ATPase [Arabidopsis thaliana], encoded by HMA3 (AT4G30120); evidence: PMID 15013746. Note: A cDNA clone was isolated from arabidopsis thaliana and the cDNA encodes a protei that belongs to the P(1B)-adenosine triphosphatase (ATPase) transporter family, involved in heavy metal transport. It is localized in the vacoule involved in the influx of cadmium in the vacuolar compartment. The transcripts was detected mainly in roots, old rosette leaves and cauline leaves. The expression levels were not affected by cadmium or zinc treatments.

Genes (1): HMA3
